Th2 module
AsthmaMap. Organism: Homo sapiens.

Influences (the arrows give direction, not sign):
- IFNG [Th2:extracellular] -> IFNGR1; IFNGR2 [Th2:membrane]
- IFNGR1; IFNGR2 [Th2:membrane] -> STAT1; IRF9;STAT2 [Th2:nucleus]
- IFNGR1; IFNGR2 [Th2:membrane] -> JAK1 [Th2:cytosol]
- IFNGR1; IFNGR2 [Th2:membrane] -> JAK2 [Th2:cytosol]
- IFNGR1; IFNGR2 [Th2:membrane] -> MAP3K1 [Th2:cytosol]
- IFNGR1; IFNGR2 [Th2:membrane] -> CBL [Th2:cytosol]
- STAT1; IRF9;STAT2 [Th2:nucleus] -> ICAM1 [Th2:cytosol]
- STAT1; IRF9;STAT2 [Th2:nucleus] -> IRF1 [Th2:nucleus]
- STAT1; IRF9;STAT2 [Th2:nucleus] -> EIF2AK2 [Th2:cytosol]
- STAT1; IRF9;STAT2 [Th2:nucleus] -> SMAD7 [Th2:nucleus]
- STAT1; IRF9;STAT2 [Th2:nucleus] -> MYC [Th2:nucleus]
- STAT1; IRF9;STAT2 [Th2:nucleus] -> CDKN1A [Th2:cytosol]
- ICAM1 [Th2:cytosol] -> Cell adhesion [Th2:cytosol]
- IRF1 [Th2:nucleus] -> SOCS1 [Th2:cytosol]
- SOCS1 [Th2:cytosol] -> JAK1 [Th2:cytosol]
- SOCS1 [Th2:cytosol] -> JAK2 [Th2:cytosol]
- JAK1 [Th2:cytosol] -> STAT1; IRF9;STAT2 [Th2:nucleus]
- JAK1 [Th2:cytosol] -> PLCG2 [Th2:cytosol]
- PLCG2 [Th2:cytosol] -> 1,2-Diacyglycerol [Th2:cytosol]
- PLCG2 [Th2:cytosol] -> IP3 [Th2:cytosol]
- 1,2-Diacyglycerol [Th2:cytosol] -> PRKCA [Th2:cytosol]
- 1,2-Diacyglycerol [Th2:cytosol] -> PRKCD [Th2:cytosol]
- 1,2-Diacyglycerol [Th2:cytosol] -> PRKCQ [Th2:cytosol]
- PRKCA [Th2:cytosol] -> AFAP1 [Th2:cytosol]
- PRKCA [Th2:cytosol] -> SRC [Th2:cytosol]
- AFAP1 [Th2:cytosol] -> SRC [Th2:cytosol]
- SRC [Th2:cytosol] -> STAT1; IRF9;STAT2 [Th2:nucleus]
- PRKCD [Th2:cytosol] -> STAT1; IRF9;STAT2 [Th2:nucleus]
- PRKCQ [Th2:cytosol] -> IKBKB; CHUK [Th2:cytosol]
- IKBKB; CHUK [Th2:cytosol] -> NFKBIA; NFKBIB; NFKBIE [Th2:nucleus]
- NFKBIA; NFKBIB; NFKBIE [Th2:nucleus] -> RELA;REL; NFKB1;RELB; NFKB2 [Th2:nucleus]
- RELA;REL; NFKB1;RELB; NFKB2 [Th2:nucleus] -> CCL2 [Th2:cytosol]
- RELA;REL; NFKB1;RELB; NFKB2 [Th2:nucleus] -> SELE [Th2:cytosol]
- RELA;REL; NFKB1;RELB; NFKB2 [Th2:nucleus] -> CSF2 [Th2:cytosol]
- RELA;REL; NFKB1;RELB; NFKB2 [Th2:nucleus] -> CXCL1 [Th2:cytosol]
- RELA;REL; NFKB1;RELB; NFKB2 [Th2:nucleus] -> ICAM1 [Th2:cytosol]
- RELA;REL; NFKB1;RELB; NFKB2 [Th2:nucleus] -> IL13 [Th2:cytosol]
- RELA;REL; NFKB1;RELB; NFKB2 [Th2:nucleus] -> IL6 [Th2:cytosol]
- RELA;REL; NFKB1;RELB; NFKB2 [Th2:nucleus] -> CXCL8 [Th2:cytosol]
- RELA;REL; NFKB1;RELB; NFKB2 [Th2:nucleus] -> TNF [Th2:cytosol]
- RELA;REL; NFKB1;RELB; NFKB2 [Th2:nucleus] -> VCAM1 [Th2:cytosol]
- CCL2 [Th2:cytosol] -> Cell adhesion [Th2:cytosol]
- SELE [Th2:cytosol] -> Cell adhesion [Th2:cytosol]
- CSF2 [Th2:cytosol] -> GM-CSF signalling [Th2:cytosol]
- GM-CSF signalling [Th2:cytosol] -> Inflammatory response [Th2:cytosol]
- CXCL1 [Th2:cytosol] -> Inflammatory response [Th2:cytosol]
- IL13 [Th2:cytosol] -> IL-13 signaling via JAK-STAT [Th2:cytosol]
- IL13 [Th2:cytosol] -> IL-13 signaling via PI3K-ERK [Th2:cytosol]
- IL-13 signaling via JAK-STAT [Th2:cytosol] -> Inflammatory response [Th2:cytosol]
- IL-13 signaling via PI3K-ERK [Th2:cytosol] -> Inflammatory response [Th2:cytosol]
- IL6 [Th2:cytosol] -> IL-6 signalling pathway [Th2:cytosol]
- IL-6 signalling pathway [Th2:cytosol] -> Inflammatory response [Th2:cytosol]
- CXCL8 [Th2:cytosol] -> IL-8 dependent cell migration and adhesion [Th2:cytosol]
- IL-8 dependent cell migration and adhesion [Th2:cytosol] -> Inflammatory response [Th2:cytosol]
- TNF [Th2:cytosol] -> Inhibitory action of Lipoxins on pro-inflammatory TNF-alpha signalling [Th2:cytosol]
- Inhibitory action of Lipoxins on pro-inflammatory TNF-alpha signalling [Th2:cytosol] -> Inflammatory response [Th2:cytosol]
- VCAM1 [Th2:cytosol] -> Cell adhesion [Th2:cytosol]
- IP3 [Th2:cytosol] -> ITPR1; ITPR2; ITPR3 [Th2:endoplasmic reticulum]
- ITPR1; ITPR2; ITPR3 [Th2:endoplasmic reticulum] -> Ca('2+) [Th2:cytosol]
- Ca('2+) [Th2:cytosol] -> CALM1; CALM2; CALM3 [Th2:cytosol]
- CALM1; CALM2; CALM3 [Th2:cytosol] -> CAMK2A; CAMK2B;CAMK2D; CAMK2G [Th2:cytosol]
- CAMK2A; CAMK2B;CAMK2D; CAMK2G [Th2:cytosol] -> STAT1; IRF9;STAT2 [Th2:nucleus]
- JAK2 [Th2:cytosol] -> STAT1; IRF9;STAT2 [Th2:nucleus]
- JAK2 [Th2:cytosol] -> PLCG2 [Th2:cytosol]
- JAK2 [Th2:cytosol] -> PTK2B [Th2:cytosol]
- JAK2 [Th2:cytosol] -> NFKBIA; NFKBIB; NFKBIE [Th2:nucleus]
- PTK2B [Th2:cytosol] -> MAP3K4 [Th2:cytosol]
- MAP3K4 [Th2:cytosol] -> MAP2K6 [Th2:cytosol]
- MAP2K6 [Th2:cytosol] -> MAPK14; MAPK11;MAPK13; MAPK12 [Th2:cytosol]
- MAPK14; MAPK11;MAPK13; MAPK12 [Th2:cytosol] -> ATF2 [Th2:nucleus]
- ATF2 [Th2:nucleus] -> Inflammatory response [Th2:cytosol]
- EIF2AK2 [Th2:cytosol] -> Regulation of EIF2 activity [Th2:cytosol]
- Regulation of EIF2 activity [Th2:cytosol] -> Regulation of translation [Th2:cytosol]
- SMAD7 [Th2:nucleus] -> TGF-beta receptor signaling [Th2:cytosol]
- MYC [Th2:nucleus] -> ATM/ART regulation of G1/S checkpoint [Th2:cytosol]
- ATM/ART regulation of G1/S checkpoint [Th2:cytosol] -> Cell cycle regulation [Th2:cytosol]
- CDKN1A [Th2:cytosol] -> ATM/ART regulation of G1/S checkpoint [Th2:cytosol]
- MAP3K1 [Th2:cytosol] -> MAP2K1; MAP2K2 [Th2:cytosol]
- MAP2K1; MAP2K2 [Th2:cytosol] -> MAPK1; MAPK3 [Th2:cytosol]
- MAPK1; MAPK3 [Th2:cytosol] -> CEBPB [Th2:nucleus]
- MAPK1; MAPK3 [Th2:cytosol] -> RPS6KA5 [Th2:cytosol]
- CEBPB [Th2:nucleus] -> STAT1; IRF9;STAT2 [Th2:nucleus]
- RPS6KA5 [Th2:cytosol] -> IL17F [Th2:cytosol]
- IL17F [Th2:cytosol] -> Inflammatory response [Th2:cytosol]
- CBL [Th2:cytosol] -> CRKL [Th2:cytosol]
- CBL [Th2:cytosol] -> PIK3R1; PIK3R2; PIK3R3 [Th2:cytosol]
- CRKL [Th2:cytosol] -> RAPGEF1 [Th2:cytosol]
- RAPGEF1 [Th2:cytosol] -> RAP1A [Th2:cytosol]
- RAP1A [Th2:cytosol] -> Inhibition of cell proliferation [Th2:cytosol]
- PIK3R1; PIK3R2; PIK3R3 [Th2:cytosol] -> PIK3CA; PIK3CB; PIK3CD [Th2:cytosol]
- PIK3CA; PIK3CB; PIK3CD [Th2:cytosol] -> PtdIns(3,4,5)P3 [Th2:cytosol]
- PtdIns(3,4,5)P3 [Th2:cytosol] -> AKT1; AKT2; AKT3 [Th2:cytosol]
- PtdIns(3,4,5)P3 [Th2:cytosol] -> PDPK1 [Th2:cytosol]
- AKT1; AKT2; AKT3 [Th2:cytosol] -> Regulation of EIF4F activity [Th2:cytosol]
- AKT1; AKT2; AKT3 [Th2:cytosol] -> NOS3 [Th2:cytosol]
- AKT1; AKT2; AKT3 [Th2:cytosol] -> IKBKB; CHUK [Th2:cytosol]
- Regulation of EIF4F activity [Th2:cytosol] -> Regulation of translation [Th2:cytosol]
- NOS3 [Th2:cytosol] -> L-Citrulline [Th2:cytosol]
- NOS3 [Th2:cytosol] -> NO [Th2:cytosol]
- NO [Th2:cytosol] -> Angiogenesis [Th2:cytosol]
- PDPK1 [Th2:cytosol] -> PRKCD [Th2:cytosol]
- IL33 [Th2:extracellular] -> H2AFX;H2AFZ;HIST1H2AC; HIST1H2AD;HIST1H2AG;HIST1H2AI; HIST1H2AJ;HIST1H2AK;HIST1H2AL; HIST1H2AM;HIST2H2AC [Th2:cytosol]
- IL33 [Th2:extracellular] -> H2BFS;HIST1H2BB;HIST1H2BC;HIST1H2BD; HIST1H2BE;HIST1H2BF;HIST1H2BG;HIST1H2BH; HIST1H2BI;HIST1H2BJ;HIST1H2BL;HIST1H2BM; HIST1H2BN;HIST1H2BO;HIST2H2BE;LOC102724334 [Th2:cytosol]
- IL33 [Th2:extracellular] -> IL1RL1 [Th2:membrane]
- H2AFX;H2AFZ;HIST1H2AC; HIST1H2AD;HIST1H2AG;HIST1H2AI; HIST1H2AJ;HIST1H2AK;HIST1H2AL; HIST1H2AM;HIST2H2AC [Th2:cytosol] -> H2BFS;HIST1H2BB;HIST1H2BC;HIST1H2BD; HIST1H2BE;HIST1H2BF;HIST1H2BG;HIST1H2BH; HIST1H2BI;HIST1H2BJ;HIST1H2BL;HIST1H2BM; HIST1H2BN;HIST1H2BO;HIST2H2BE;LOC102724334 [Th2:cytosol]
- IL1RL1 [Th2:membrane] -> JAK2 [Th2:cytosol]
- IL1RL1 [Th2:membrane] -> MYD88 [Th2:cytosol]
- IL1RL1 [Th2:membrane] -> MAP2K1; MAP2K2 [Th2:cytosol]
- MYD88 [Th2:cytosol] -> IRAK1 [Th2:cytosol]
- MYD88 [Th2:cytosol] -> IRAK4 [Th2:cytosol]
- MYD88 [Th2:cytosol] -> TRAF6 [Th2:cytosol]
- IRAK1 [Th2:cytosol] -> TRAF6 [Th2:cytosol]
- TRAF6 [Th2:cytosol] -> PIK3R1; PIK3R2; PIK3R3 [Th2:cytosol]
- TRAF6 [Th2:cytosol] -> TAB1 [Th2:cytosol]
- TRAF6 [Th2:cytosol] -> TAB2 [Th2:cytosol]
- TRAF6 [Th2:cytosol] -> MAP3K7 [Th2:cytosol]
- TRAF6 [Th2:cytosol] -> UBB;UBC [Th2:cytosol]
- TAB1 [Th2:cytosol] -> MAP3K7 [Th2:cytosol]
- MAP3K7 [Th2:cytosol] -> IKBKB; CHUK [Th2:cytosol]
- MAP3K7 [Th2:cytosol] -> MAP2K3 [Th2:cytosol]
- MAP3K7 [Th2:cytosol] -> MAP2K4 [Th2:cytosol]
- MAP3K7 [Th2:cytosol] -> MAP2K6 [Th2:cytosol]
- MAP3K7 [Th2:cytosol] -> MAP2K7 [Th2:cytosol]
- MAP3K7 [Th2:cytosol] -> MAP3K14 [Th2:cytosol]
- MAP2K3 [Th2:cytosol] -> MAPK14; MAPK11;MAPK13; MAPK12 [Th2:cytosol]
- MAP2K4 [Th2:cytosol] -> MAPK10; MAPK8; MAPK9 [Th2:cytosol]
- MAPK10; MAPK8; MAPK9 [Th2:cytosol] -> JUN [Th2:nucleus]
- JUN [Th2:nucleus] -> CSF2 [Th2:cytosol]
- JUN [Th2:nucleus] -> IL5 [Th2:cytosol]
- JUN [Th2:nucleus] -> TNF [Th2:cytosol]
- IL5 [Th2:cytosol] -> IL-5 signalling [Th2:cytosol]
- IL-5 signalling [Th2:cytosol] -> Inflammatory response [Th2:cytosol]
- MAP2K7 [Th2:cytosol] -> MAPK10; MAPK8; MAPK9 [Th2:cytosol]
- MAP3K14 [Th2:cytosol] -> IKBKB; CHUK [Th2:cytosol]
- TAB2 [Th2:cytosol] -> MAP3K7 [Th2:cytosol]
- UBB;UBC [Th2:cytosol] -> TRAF6 [Th2:cytosol]
- UBB;UBC [Th2:cytosol] -> IKBKG [Th2:cytosol]
- IKBKG [Th2:cytosol] -> IKBKB; CHUK [Th2:cytosol]
- IRAK4 [Th2:cytosol] -> TRAF6 [Th2:cytosol]
- CD4 [Th2:membrane] -> LCK [Th2:cytosol]
- CD4 [Th2:membrane] -> HLA-DMA;HLA-DMB;HLA-DOA;HLA-DOB;HLA-DPA1; HLA-DPB1;HLA-DPB2;HLA-DQA1;HLA-DQA2; HLA-DQB1;HLA-DQB2;HLA-DQB3;HLA-DRA; HLA-DRB1;HLA-DRB3;HLA-DRB4;HLA-DRB5;LOC100509457 [Th2:membrane]
- LCK [Th2:cytosol] -> CD247; CD3D;CD3E; CD3G [Th2:cytosol]
- LCK [Th2:cytosol] -> ZAP70 [Th2:cytosol]
- CD247; CD3D;CD3E; CD3G [Th2:cytosol] -> CARD11 [Th2:cytosol]
- CD247; CD3D;CD3E; CD3G [Th2:cytosol] -> ZAP70 [Th2:cytosol]
- CARD11 [Th2:cytosol] -> BCL10 [Th2:cytosol]
- BCL10 [Th2:cytosol] -> UBE2N [Th2:cytosol]
- BCL10 [Th2:cytosol] -> MALT1 [Th2:cytosol]
- UBE2N [Th2:cytosol] -> MALT1 [Th2:cytosol]
- UBE2N [Th2:cytosol] -> UBB;UBC [Th2:cytosol]
- MALT1 [Th2:cytosol] -> IKBKG [Th2:cytosol]
- MALT1 [Th2:cytosol] -> UBB;UBC [Th2:cytosol]
- ZAP70 [Th2:cytosol] -> LAT [Th2:membrane]
- ZAP70 [Th2:cytosol] -> LCP2 [Th2:cytosol]
- LAT [Th2:membrane] -> GRAP2 [Th2:cytosol]
- LAT [Th2:membrane] -> GRB2 [Th2:cytosol]
- LAT [Th2:membrane] -> PLCG1 [Th2:cytosol]
- GRAP2 [Th2:cytosol] -> LCP2 [Th2:cytosol]
- LCP2 [Th2:cytosol] -> VAV1 [Th2:cytosol]
- VAV1 [Th2:cytosol] -> RAC1 [Th2:cytosol]
- RAC1 [Th2:cytosol] -> Regulation of actin cytoskeleton by Rho GTPases [Th2:cytosol]
- Regulation of actin cytoskeleton by Rho GTPases [Th2:cytosol] -> Cytoskeleton remodeling [Th2:cytosol]
- GRB2 [Th2:cytosol] -> GRAP2 [Th2:cytosol]
- GRB2 [Th2:cytosol] -> LCP2 [Th2:cytosol]
- PLCG1 [Th2:cytosol] -> 1,2-Diacyglycerol [Th2:cytosol]
- PLCG1 [Th2:cytosol] -> IP3 [Th2:cytosol]
- HLA-DMA;HLA-DMB;HLA-DOA;HLA-DOB;HLA-DPA1; HLA-DPB1;HLA-DPB2;HLA-DQA1;HLA-DQA2; HLA-DQB1;HLA-DQB2;HLA-DQB3;HLA-DRA; HLA-DRB1;HLA-DRB3;HLA-DRB4;HLA-DRB5;LOC100509457 [Th2:membrane] -> TRAC;TRAJ18;TRAV24; TRB;TRBV11-1;TRBV11-2; TRBV11-3;TRBV17 [Th2:membrane]
- TRAC;TRAJ18;TRAV24; TRB;TRBV11-1;TRBV11-2; TRBV11-3;TRBV17 [Th2:membrane] -> CD247; CD3D;CD3E; CD3G [Th2:cytosol]
- CD86 [Th2:membrane] -> CD28 [Th2:membrane]
- CD28 [Th2:membrane] -> GRAP2 [Th2:cytosol]
- CD28 [Th2:membrane] -> GRB2 [Th2:cytosol]
- CD28 [Th2:membrane] -> ITK [Th2:cytosol]
- CD28 [Th2:membrane] -> PIK3R1; PIK3R2; PIK3R3 [Th2:cytosol]
- ITK [Th2:cytosol] -> LAT [Th2:membrane]
- ITK [Th2:cytosol] -> PLCG1 [Th2:cytosol]
- ITK [Th2:cytosol] -> LCP2 [Th2:cytosol]
- CD80 [Th2:membrane] -> CD28 [Th2:membrane]
- IL1RAP [Th2:membrane] -> MYD88 [Th2:cytosol]
- IL1RAP [Th2:membrane] -> IL1RL1 [Th2:membrane]
- TMED1 [Th2:cytosol] -> IL1RL1 [Th2:membrane]
- UBE2V2 [Th2:cytosol] -> UBE2N [Th2:cytosol]
- PtdIns(4,5)P2 [Th2:cytosol] -> 1,2-Diacyglycerol [Th2:cytosol]
- PtdIns(4,5)P2 [Th2:cytosol] -> IP3 [Th2:cytosol]
- PtdIns(4,5)P2 [Th2:cytosol] -> PtdIns(3,4,5)P3 [Th2:cytosol]
- N-omega- Hydroxy- L-arginine [Th2:cytosol] -> L-Citrulline [Th2:cytosol]
- N-omega- Hydroxy- L-arginine [Th2:cytosol] -> NO [Th2:cytosol]
- FANCC [Th2:cytosol] -> STAT1; IRF9;STAT2 [Th2:nucleus]
- EP300 [Th2:nucleus] -> STAT1; IRF9;STAT2 [Th2:nucleus]
- CREBBP [Th2:nucleus] -> STAT1; IRF9;STAT2 [Th2:nucleus]
- MCM5 [Th2:nucleus] -> STAT1; IRF9;STAT2 [Th2:nucleus]
- BRCA1 [Th2:nucleus] -> STAT1; IRF9;STAT2 [Th2:nucleus]
- PTPN11 [Th2:cytosol] -> MAP3K4 [Th2:cytosol]
- PTPN11 [Th2:cytosol] -> PTK2B [Th2:cytosol]
- Ca('2+) [Th2:endoplasmic reticulum] -> Ca('2+) [Th2:cytosol]

Genes: IFNG, IL33, IFNGR1, IFNGR2, IL33R, IL1RAP, CD28, CD4, HLA-DMA, HLA-DMB, HLA-DOA, HLA-DOB, HLA-DPA1, HLA-DPB1, HLA-DPB2, HLA-DQA1, HLA-DQA2, HLA-DQB1, HLA-DQB2, HLA-DQB3, HLA-DRA, HLA-DRB1, HLA-DRB3, HLA-DRB4, HLA-DRB5, CD80, CD86, LAT, TRAC, TRAJ18, TRAV24, TRB, TRBV11-1, TRBV11-2, TRBV11-3, TRBV17, PRKCA, PRKCD, AFAP1, SRC, AKT1, AKT2, AKT3, RAPGEF1, RAP1A, CALM1, CALM2, CALM3, CAMK2A, CAMK2B, CAMK2D, CAMK2G, CRKL, MAPK1, MAPK3, FANCC, ICAM1, JAK1, JAK2, MAP3K1, CBL, SOCS1, EIF2AK2, CDKN1A, PLCG2, PTK2B, MAP2K1, MAP2K2, MAP2K6, MAPK14, MAPK11, MAPK13, MAPK12, MAP3K4, PDPK1, PIK3CA, PIK3CB, PIK3CD, PIK3R1, PIK3R2, PIK3R3, PTPN11, NOS3, CCL2, SELE, RPS6KA5, CSF2, CXCL1, H2AX, H2AZ1, H2AC6, H2AC7, H2AC11, H2AC13, H2AC14, H2AC15, H2AC16, H2AC17, H2AC20, H2BC12L, H2BC3, H2BC5, H2BC9, H2BC11, H2BC13, H2BC14, H2BC15, H2BC17, H2BC21, LOC102724334, IKBKB, CHUK, IKBKG, IL13, IL17F, IL5, IL6, CXCL8, MYD88, IRAK1, TRAF6, IRAK4, MAPK10, MAPK8, MAPK9, MAP2K3, MAP2K4, MAP2K7, TNF, VCAM1, MAP3K14, TMED1, TAB1, MAP3K7, TAB2, UBB, UBC, PRKCQ, BCL10, UBE2N, MALT1, CARD11, GRAP2, GRB2, ITK, CD247, CD3D, CD3E, CD3G, ZAP70, LCK, LCP2, PLCG1, UBE2V2, RAC1, VAV1, ITPR1, ITPR2, ITPR3, BRCA1, STAT1, IRF9, STAT2, CEBPB, CREBBP, IRF1, SMAD7, MYC, MCM5, EP300, ATF2, NFKBIA, NFKBIB, NFKBIE, RELA, REL, NFKB1, RELB, NFKB2, JUN